RAS Signalling Pathway (90% of JMML cases involve mutations in the RAS pathway): N/KRAS proteins (in Pink) alternate between “ACTIVE” and “INACTIVE” states
Juvenile myelomonocytic leukemia-A comprehensive review and recent advances in management. Aditya Kumar Gupta, et al. Am J Blood Res. 2021;11(1):1-21. PMC8010610, F1

The RAS Signalling Pathway (90% of JMML cases involve mutations in the RAS pathway): N/KRAS proteins (in Pink) alternate between “ACTIVE” and “INACTIVE” states. They are activated in response to signals transferred by surface receptors resulting in the recruitment of guanine exchange factors (GEFs), which stimulates binding of GTP to RAS in place of GDP. The RAS is interrupted by GTPase-activating a protein (GAPS) which hydrolyses GTP to GDP. Mutations of RAS (*) prevent the conversion of RAS-GTP to RAS-GDP - resulting in its constitutive stimulation and hence activation of downstream effectors to induce cell proliferation, differentiation, and survival; PTPN11 gene encodes for Src homology region 2 (SH2)-containing protein tyrosine phosphatase 2 (SHP2). SHP2 binds to RAS and dephosphorylates it, allowing it to bind to RAF and, hence activating the downstream effectors. It can also bind to GRB2 which in turn can bind GEFs and convert RAS-GDP to RAS-GTP. Gain-of-function mutations in PTPN11 (*) increase its phosphatase activity resulting in constitutive activation of the RAS pathway; CBL helps in the regulation of the RAS pathway by inhibiting GRB2 and downregulating JAK2. In the presence of mutations in CBL (*), GRB2 activity becomes unchecked resulting in the activation of the RAS/RAF/MEK/ERK pathway; NF-1 can bind to RAS-GTP and converts it to RAS-GDP. When NF-1 is mutated (*), GAP activity is reduced which leads to increased levels of RAS-GTP and hence activation of downstream pathways.

Candidate Homo sapiens genes, from OCR of the figure and alias matching: JAK2, GRB2, PTPN11, GAB2, KRAS, NF1, MTOR
